phloretin + UDP-alpha-D-glucose = trilobatin + UDP + H(+)
Rhea reaction RHEA:65148

Left side:
- phloretin: CHEBI:17276; formula C15H14O5, charge 0; SMILES O=C(CCc1ccc(O)cc1)c1c(O)cc(O)cc1O
- UDP-alpha-D-glucose [UDP-α-D-glucose(2−)]: CHEBI:58885; formula C15H22N2O17P2, charge -2; SMILES O=c1ccn([C@@H]2O[C@H](COP(=O)([O-])OP(=O)([O-])O[C@H]3O[C@H](CO)[C@@H](O)[C@H](O)[C@H]3O)[C@@H](O)[C@H]2O)c(=O)[nH]1
Right side:
- trilobatin: CHEBI:145829; formula C21H24O10, charge 0; SMILES O=C(CCc1ccc(O)cc1)c1c(O)cc(O[C@@H]2O[C@H](CO)[C@@H](O)[C@H](O)[C@H]2O)cc1O
- UDP [UDP(3−)]: CHEBI:58223; formula C9H11N2O12P2, charge -3; SMILES O=c1ccn([C@@H]2O[C@H](COP(=O)([O-])OP(=O)([O-])[O-])[C@@H](O)[C@H]2O)c(=O)[nH]1
- H(+) [hydron]: CHEBI:15378; formula H, charge 1; SMILES [H+]
Reaction SMILES (left to right): O=C(CCC1=CC=C(O)C=C1)C1=C(O)C=C(O)C=C1O.O=C1C=CN([C@@H]2O[C@H](COP(=O)([O-])OP(=O)([O-])O[C@H]3O[C@H](CO)[C@@H](O)[C@H](O)[C@H]3O)[C@@H](O)[C@H]2O)C(=O)N1>>O=C(CCC1=CC=C(O)C=C1)C1=C(O)C=C(O[C@@H]2O[C@H](CO)[C@@H](O)[C@H](O)[C@H]2O)C=C1O.O=C1C=CN([C@@H]2O[C@H](COP(=O)([O-])OP(=O)([O-])[O-])[C@@H](O)[C@H]2O)C(=O)N1.[H+]
Status: approved, chemically balanced.

Enzymes curated in Swiss-Prot (1 proteins, 1 organisms):
- Malus domestica (Apple) (Pyrus malus): UGT75L17, Phloretin 4'-O-glucosyltransferase (A7MAS5; physiological direction left-to-right; experimental; PMID:27316677)

Literature: PMID:27316677
